Reaction: 11 NADH + 12 acetyl-CoA + 11 H(+) + 7 H2O2 = 11 CoA + All-cis-12,15,18,21-tetracosatetraenoyl-CoA + 7 O2 + 11 NAD(+) + 11 H2O
Mass and charge balanced.
Compounds:
- NADH (MNXM10; chebi:57945), C21H27N7O14P2, charge -2, SMILES NC(=O)C1=CN([C@@H]2O[C@H](COP(=O)([O-])OP(=O)([O-])OC[C@H]3O[C@@H](N4C=NC5=C4N=CN=C5N)[C@H](O)[C@@H]3O)[C@@H](O)[C@H]2O)C=CC1
- acetyl-CoA (MNXM1104266; chebi:57288), C23H34N7O17P3S, charge -4, SMILES CC(=O)SCCNC(=O)CCNC(=O)[C@H](O)C(C)(C)COP(=O)([O-])OP(=O)([O-])OC[C@H]1O[C@@H](N2C=NC3=C2N=CN=C3N)[C@H](O)[C@@H]1OP(=O)([O-])[O-]
- H(+) (MNXM1; mnx:PROTON), H, charge 1, SMILES [H+]
- H2O2 (MNXM732620; chebi:16240), H2O2, charge 0, SMILES [H]OO[H]
- CoA (MNXM727276; chebi:57287), C21H32N7O16P3S, charge -4, SMILES CC(C)(COP(=O)([O-])OP(=O)([O-])OC[C@H]1O[C@@H](N2C=NC3=C2N=CN=C3N)[C@H](O)[C@@H]1OP(=O)([O-])[O-])[C@@H](O)C(=O)NCCC(=O)NCCS
- All-cis-12,15,18,21-tetracosatetraenoyl-CoA (MNXM729460; biggM:CE4855), C45H70N7O17P3S, charge -4, SMILES CC/C=C\C/C=C\C/C=C\CC=CCCCCCCCCCCC(=O)SCCNC(=O)CCNC(=O)[C@H](O)C(C)(C)COP(=O)([O-])OP(=O)([O-])OC[C@@H]1O[C@H](N2C=NC3=C(N)N=CN=C32)[C@H](O)[C@@H]1OP(=O)([O-])[O-]
- O2 (MNXM735438; chebi:15379), O2, charge 0, SMILES O=O
- NAD(+) (MNXM8; chebi:57540), C21H26N7O14P2, charge -1, SMILES NC(=O)C1=CC=C[N+]([C@@H]2O[C@H](COP(=O)([O-])OP(=O)([O-])OC[C@H]3O[C@@H](N4C=NC5=C4N=CN=C5N)[C@H](O)[C@@H]3O)[C@@H](O)[C@H]2O)=C1
- H2O (WATER; mnx:WATER), H2O, charge 0, SMILES [H]O[H]

The same reaction in each source database:
- BiGG: 12 Acetyl-CoA + 7 Hydrogen peroxide + 11 H+ + 11 Nicotinamide adenine dinucleotide - reduced = 11 Coenzyme A + 11 H2O H2O + 11 Nicotinamide adenine dinucleotide + 7 O2 O2 + All-cis-12,15,18,21-tetracosatetraenoyl-CoA

Names: HMR 3053

Source identifiers: BiGG HMR_3053
MetaNetX MNXR158607
